Transforming growth factor B (TGFB) signaling regulation by actin remodeling induced by extracellular matrix (ECM) stiffness
Actin Cytoskeleton and Regulation of TGFβ Signaling: Exploring Their Links. Roberta Melchionna, et al. Biomolecules. 2021 Feb;11(2):336. PMC7926735, F1

Schematic representation of transforming growth factor β (TGFβ) signaling regulation by actin remodeling induced by extracellular matrix (ECM) stiffness. Activation of Rho GTPase by mechanical cues promotes F-actin assembly and actin cytoskeleton contractility, which activates TGFβ signaling by: (a) Inducing TGFβ ligand release and activation. The ECM-integrin-actin cytoskeleton linkages allow integrin to shift toward an active configuration that favors TGFβ release from LTBP/latent TGFβ complex. Active TGFβ initiates signaling via TGFβ receptors, which ultimately drives the phosphorylation-dependent formation of SMAD2/3-4 complex. This complex translocates to the nucleus and facilitates the transcription of TGFβ-dependent genes; (b) Accumulating at the front of the nucleus of the lamin-binding protein Nesprin-2, which induces SMAD nuclear localization; (c) Inhibiting the formation of both cytosolic and nuclear LEMD3-SMAD2/3 complexes, resulting in the relief of LEMD3 negative regulation; (d) Activating YAP/TAZ pathway, which regulates both SMAD2/3 shuttling and SMAD-dependent transcriptional activity; (e) Controlling myocardin-related transcription factor A (MRTF-A) localization to mediate the SMAD-dependent transcriptional activity.

Text mining of the figure suggests these Homo sapiens genes: LEMD3, SMAD2, SMAD3, MRTFA, SMAD4
